Ligand: Afdn
Organism: Mus musculus
Protein name: Afadin

Receptors in cell-cell communication lists:
1. Nectin1 (Nectin-1): listed by CellTalkDB; PMID 10225955
2. Nectin2 (Nectin-2): listed by CellTalkDB; PMID 10733589
3. Nectin3 (Nectin-3): listed by CellTalkDB; PMID 15741237
4. Nectin4 (Nectin-4): listed by CellTalkDB; PMID 11544254
5. Nrxn3 (Neurexin-3): listed by CellTalkDB; PMID 9707552